A model of cell competition
Competitive Interactions Between Cells: Death, Growth, and Geography. Laura A. Johnston. Science. ;324(5935):1679-1682. PMC2736143, F1

A model of cell competition. (A) Neighboring epithelial cells recognize relative differences in ribosome function through a sensing mechanism that may involve the production of secreted factors by each cell (orange and green dots). (B) Once a difference is sensed, cells acquire “winner” or “loser” status, determined by their relative ribosome function. Loser cells sense stress and activate the JNK signaling pathway and expression of the proapoptotic factor, Hid. Hid induces apoptosis and leads to loser-cell death. Winner cells, with optimal ribosome function, are stimulated to proliferate faster. They also can activate genes required for cell engulfment, leading them to engulf dying loser cells (asterisk). Arrows depict genetic relationships rather than direct biochemical interactions.
